15-ketoprostaglandin E2
organism not stated, Comparative Toxicogenomics Database, MeSH C026346

Interactions in context:
- HPGD protein results in increased abundance of 15-ketoprostaglandin E2 (PMID 25586183)
